Reaction: putrescine [side 1] + H(+) [side 2] + ADP [side 2] + phosphate [side 2] = putrescine [side 2] + ATP [side 2] + H2O [side 2]
Mass and charge balanced. Transport between compartments.
Compounds:
- putrescine (MNXM118; chebi:326268), C4H14N2, charge 2, SMILES [NH3+]CCCC[NH3+]
- H(+) (MNXM1; mnx:PROTON), H, charge 1, SMILES [H+]
- ADP (MNXM40333; chebi:456216), C10H12N5O10P2, charge -3, SMILES NC1=NC=NC2=C1N=CN2[C@@H]1O[C@H](COP(=O)([O-])OP(=O)([O-])[O-])[C@@H](O)[C@H]1O
- phosphate (MNXM9; chebi:43474), HO4P, charge -2, SMILES [H]OP(=O)([O-])[O-]
- ATP (MNXM3; chebi:30616), C10H12N5O13P3, charge -4, SMILES NC1=NC=NC2=C1N=CN2[C@@H]1O[C@H](COP(=O)([O-])OP(=O)([O-])OP(=O)([O-])[O-])[C@@H](O)[C@H]1O
- H2O (WATER; mnx:WATER), H2O, charge 0, SMILES [H]O[H]

The same reaction in each source database:
- MetaCyc: ATP [inside] + putrescine [inside] + H2O [inside] => ADP [inside] + putrescine [outside] + phosphate [inside] + H+ [inside]
- ModelSEED: H2O [inside] + ATP [inside] + Putrescine [inside] = ADP [inside] + Phosphate [inside] + H+ [inside] + Putrescine [outside]

Names: ABC-type putrescine transporter
EC numbers: 7.6.2.16 (ABC-type putrescine transporter); 7.6.2.q
Source identifiers: MetaCyc TRANS-RXN-328, ModelSEED rxn42882
MetaNetX MNXR184839
